Relations of Homo sapiens VRK3 in PhosphoSitePlus, through Pathway Commons

VRK3 controls phosphorylation of BANF1 [PMID 16371512, 16495336, 19413330, 20068231, 21406692, 22115753 and 13 more].
VRK3 has its phosphorylation controlled by CDK5 [PMID 22115753, 22617229, 23186163, 27346674].